Relations of Homo sapiens VPS39 in Comparative Toxicogenomics Database, through Pathway Commons
Pathway Commons computed the links between genes from records about chemicals. Many just mean that two genes share a chemical or a treatment in the cited papers.

VPS39 has its expression controlled by INS [PMID 28628672].
VPS39 is affected by 17beta-estradiol [PMID 20823114]; 2-methylcholine [PMID 21179406]; 3-isobutyl-1-methyl-7H-xanthine [PMID 28628672]; 4,4'-sulfonyldiphenol [PMID 28628672]; CGP 52608 [PMID 28238834]; Lactic Acid [PMID 30851411]; Selenium [PMID 19244175]; Vitamin E [PMID 19244175]; aflatoxin B1 [PMID 27153756]; benzo[a]pyrene [PMID 27901495]; bisphenol A [PMID 25181051, 29275510, 30816183, 32528016, 34947998]; bisphenol F [PMID 28628672]; bucladesine [PMID 20823114]; dexamethasone [PMID 28628672]; hydroquinone O-beta-D-glucopyranoside [PMID 17103032]; indometacin [PMID 28628672]; ivermectin [PMID 32959892]; medroxyprogesterone acetate [PMID 20823114]; paracetamol [PMID 22230336].
VPS39 is in a complex with RORA.